# GPR19
Organism: Homo sapiens
Protein name: Probable G protein-coupled receptor 19

Ligands in cell-cell communication lists:
ENHO (Adropin): listed by CellChatDB (via LIANA), CellChatDB v2, CellPhoneDB (via LIANA), Cellinker (via LIANA), ConnectomeDB2025, LIANA consensus, NicheNet v2, connectomeDB2020; ENHO signalling; secreted signaling; secreted ligand; inferred from the human pair; PMID 28476646
(-)-Morphine: listed by MetaLinksDB; metabolite binding; score 382
2-Arachidonyl Glycerol ether: listed by MetaLinksDB; metabolite binding; score 205
Acetaldehyde: listed by MetaLinksDB; metabolite binding; score 322
Adenosine: listed by MetaLinksDB; metabolite binding; score 237
Alfentanil: listed by MetaLinksDB; metabolite binding; score 273
Amitriptyline: listed by MetaLinksDB; metabolite binding; score 286
Amoxapine: listed by MetaLinksDB; metabolite binding; score 214
Amphetamine: listed by MetaLinksDB; metabolite binding; score 275
Anandamide: listed by MetaLinksDB; metabolite binding; score 211
Carvedilol: listed by MetaLinksDB; metabolite binding; score 274
Chlorpromazine: listed by MetaLinksDB; metabolite binding; score 267
Ciprofloxacin: listed by MetaLinksDB; metabolite binding; score 282
Clenbuterol: listed by MetaLinksDB; metabolite binding; score 276
Cyclohexylamine: listed by MetaLinksDB; metabolite binding; score 307
D-Mannose: listed by MetaLinksDB; metabolite binding; score 322
Desipramine: listed by MetaLinksDB; metabolite binding; score 280
Dopamine: listed by MetaLinksDB; metabolite binding; score 274
Glycine: listed by MetaLinksDB; metabolite binding; score 283
Histamine: listed by MetaLinksDB; metabolite binding; score 374; metabolite activation
Norepinephrine: listed by MetaLinksDB; metabolite binding; score 249
Nortriptyline: listed by MetaLinksDB; metabolite binding; score 286
Oxymetazoline: listed by MetaLinksDB; metabolite binding; score 270
PA(16:0/16:0): listed by MetaLinksDB; metabolite binding; score 322
PE(16:0/16:0): listed by MetaLinksDB; metabolite binding; score 322
Palmitic acid: listed by MetaLinksDB; metabolite binding; score 467; metabolite activation
Polyoxyethylene 40 monostearate: listed by MetaLinksDB; metabolite binding; score 287
Prazosin: listed by MetaLinksDB; metabolite binding; score 366
Prostaglandin E1: listed by MetaLinksDB; metabolite binding; score 271
Prostaglandin E2: listed by MetaLinksDB; metabolite binding; score 309
Retinal: listed by MetaLinksDB; metabolite binding; score 322
Serotonin: listed by MetaLinksDB; metabolite binding; score 310
Tamsulosin: listed by MetaLinksDB; metabolite binding; score 325
Thioproperazine: listed by MetaLinksDB; metabolite binding; score 275
Thymidine: listed by MetaLinksDB; metabolite binding; score 205
Trazodone: listed by MetaLinksDB; metabolite binding; score 209
Trehalose: listed by MetaLinksDB; metabolite binding; score 322
Valsartan: listed by MetaLinksDB; metabolite binding; score 417; metabolite activation
beta-Ionone: listed by MetaLinksDB; metabolite binding; score 322